Caption: Commensal-mediated protection against pathogens. Commensal bacteria have been shown to provide resistance against pathogenic infection through both direct and indirect mechanisms. Species like E. coli Nissle have been shown to directly inhibit colonization of pathogens through niche competition and production of inhibitory bacterial molecules. Other commensals, such as E. faecium, have been shown to provide protection through the activation of host pathways, promoting intestinal stem cell survival and antimicrobial peptide production. Commensals have also been shown to promote both local and systemic innate and adaptive immune responses that enhance host protection against pathogenic bacteria and viruses
Paper: The Role of
the Microbiome in the Resolution of Infection-Induced
Inflammation. Kerry McGowen, et al. ACS Infect Dis. 2025 Oct 24;11(11). PMC12624735, F1
Pathway figure: Commensal-mediated protection against pathogens
